Organism: Homo sapiens

Subunits
Histone deacetylase 1 (HDAC1, UniProt Q13547), EC 3.5.1.98. Responsible for the deacetylation of lysine residues on the N-terminal part of the core histones (H2A, H2B, H3 and H4). Histone deacetylation gives a tag for epigenetic repression and plays an important role in transcriptional regulation, cell cycle progression and developmental events. Histone deacetylases act via the formation of large multiprotein complexes. Deacetylates SP proteins, SP1 and SP3, and regulates their function. Component of the BRG1-RB1-HDAC1 complex, which negatively regulates the CREST-mediated transcription in resting neurons. Upon calcium stimulation, HDAC1 is released from the complex and CREBBP is recruited, which facilitates transcriptional activation. Deacetylates TSHZ3 and regulates its transcriptional repressor activity. Deacetylates 'Lys-310' in RELA and thereby inhibits the transcriptional activity of NF-kappa-B. Deacetylates NR1D2 and abrogates the effect of KAT5-mediated relieving of NR1D2 transcription repression activity. Component of a RCOR/GFI/KDM1A/HDAC complex that suppresses, via histone deacetylase (HDAC) recruitment, a number of genes implicated in multilineage blood cell development. Involved in CIART-mediated transcriptional repression of the circadian transcriptional activator: CLOCK-ARNTL/BMAL1 heterodimer. Required for the transcriptional repression of circadian target genes, such as PER1, mediated by the large PER complex or CRY1 through histone deacetylation.
Histone deacetylase 2 (HDAC2, UniProt Q92769), EC 3.5.1.98. Forms transcriptional repressor complexes by associating with MAD, SIN3, YY1 and N-COR. Interacts in the late S-phase of DNA-replication with DNMT1 in the other transcriptional repressor complex composed of DNMT1, DMAP1, PCNA, CAF1. Deacetylates TSHZ3 and regulates its transcriptional repressor activity
Paired amphipathic helix protein Sin3a (SIN3A, UniProt Q96ST3). Acts as a transcriptional repressor. Corepressor for REST. Interacts with MXI1 to repress MYC responsive genes and antagonize MYC oncogenic activities. Also interacts with MXD1-MAX heterodimers to repress transcription by tethering SIN3A to DNA. Acts cooperatively with OGT to repress transcription in parallel with histone deacetylation. Involved in he control of the circadian rhythms. Required for the transcriptional repression of circadian target genes, such as PER1, mediated by the large PER complex through histone deacetylation.

Enzyme or complex: mSin3A-HDAC1-HDAC2 complex